A human signalling or metabolic network element (an asterisk marks a variant)

Definition
Hg -| NEP

Steps
Step 1: Hg inhibits NEP (MME).

Perturbants
  C01319 (Hg)  Hg

Genes
  MME; membrane metalloendopeptidase (GeneID 4311)

The network described above: Mercury to NEP-mediated Abeta degradation
KEGG network element N01416, Homo sapiens
Type: Env factor

Network maps
  Alzheimer disease (nt06460)

Pathways
  Alzheimer disease (hsa05010)

Diseases
  Alzheimer disease (H00056)

References
  Chin-Chan M et al. Mercury Reduces the Enzymatic Activity of Neprilysin in Differentiated SH-SY5Y Cells. Toxicol Sci 145:128-37 (2015) doi:10.1093/toxsci/kfv037
  Chin-Chan M et al. Environmental pollutants as risk factors for neurodegenerative disorders: Alzheimer and Parkinson diseases. Front Cell Neurosci 9:124 (2015) doi:10.3389/fncel.2015.00124
  Rahman MA et al. Emerging risk of environmental factors: insight mechanisms of Alzheimer's diseases. Environ Sci Pollut Res Int 27:44659-44672 (2020) doi:10.1007/s11356-020-08243-z
